Organism: Escherichia coli K-12 MG1655
Source: ECMDB

## Proteins
Aspartate-semialdehyde dehydrogenase (asd, b3433, P0A9Q9); Bifunctional aspartokinase/homoserine dehydrogenase 1 (thrA, b0002, P00561); Bifunctional aspartokinase/homoserine dehydrogenase 2 (metL, b3940, P00562); Dihydrodipicolinate synthase (dapA, b2478, P0A6L2); Homoserine kinase (thrB, b0003, P00547); Lysine-sensitive aspartokinase 3 (lysC, b4024, P08660); Threonine synthase (thrC, b0004, P00934)

## Metabolites
2,3-Dihydrodipicolinic acid; ADP; Adenosine triphosphate; Hydrogen ion; L-Aspartate-semialdehyde; L-Aspartic acid; L-Aspartyl-4-phosphate; L-Homoserine; L-Threonine; NADP; NADPH; O-Phosphohomoserine; Phosphate; Pyruvic acid; Water

## Reactions of these enzymes among the pathway's metabolites
1. L-Aspartic acid + Adenosine triphosphate => Adenosine diphosphate + L-Aspartyl-4-phosphate + ADP; enzyme: Lysine-sensitive aspartokinase 3 (lysC)
2. L-Aspartyl-4-phosphate + NADPH + Hydrogen Ion => Phosphate + NADP + L-Aspartate-semialdehyde; enzyme: Aspartate-semialdehyde dehydrogenase (asd)
3. L-Aspartate-semialdehyde + Hydrogen ion + NADPH => NADP + L-Homoserine; enzyme: Bifunctional aspartokinase/homoserine dehydrogenase 1 (thrA), Bifunctional aspartokinase/homoserine dehydrogenase 2 (metL)
4. L-Homoserine + Adenosine triphosphate => Adenosine diphosphate + Hydrogen ion + O-Phosphohomoserine + ADP; enzyme: Homoserine kinase (thrB)
5. O-Phosphohomoserine + Water => Phosphate + L-Threonine; enzyme: Threonine synthase (thrC)
6. L-Homoserine + Adenosine triphosphate => Adenosine diphosphate + Hydrogen Ion + O-Phosphohomoserine; enzyme: Homoserine kinase (thrB)
7. L-Aspartic acid + Adenosine triphosphate => Adenosine diphosphate + L-Aspartyl-4-phosphate; enzyme: Lysine-sensitive aspartokinase 3 (lysC)

Pathway: Secondary Metabolites: threonine biosynthesis from aspartate (PW000976)